A biochemical reaction

## Equation
Phosphatidylglycerol + Phosphatidylethanolamine <=> Cardiolipin + Ethanolamine

## Compounds
Ethanolamine (C00189, C2H7NO)
Phosphatidylglycerol (C00344, C8H13O10PR2)
Phosphatidylethanolamine (C00350, C7H12NO8PR2)
Cardiolipin (C05980, C13H18O17P2R4)

## Substrate-product pairs
Ethanolamine / Phosphatidylethanolamine (RC00017)
Phosphatidylglycerol / Cardiolipin (RC00017)

## Pathways
Glycerophospholipid metabolism (map00564)
Metabolic pathways (map01100)

Name of this reaction: phosphatidylethanolamine:phosphatidylglycerol 3-phosphatidyltransferase
KEGG reaction R11062

## Enzymes
(EC 2.7.8.-)

## Orthologs
cardiolipin synthase C (clsC, K06132): E. coli clsC
